# TFIIF complex (transcription factor IIF)

Organism: Homo sapiens

## Subunits
General transcription factor IIF subunit 1 (GTF2F1, UniProt P35269). TFIIF is a general transcription initiation factor that binds to RNA polymerase II and helps to recruit it to the initiation complex in collaboration with TFIIB. It promotes transcription elongation.
General transcription factor IIF subunit 2 (GTF2F2, UniProt P13984), EC 3.6.4.12. TFIIF is a general transcription initiation factor that binds to RNA polymerase II and helps to recruit it to the initiation complex in collaboration with TFIIB. It promotes transcription elongation. This subunit shows ATP-dependent DNA-helicase activity.